Organism: Homo sapiens

Regulation collected from pathway and interaction resources:
- Signalling regulators without a cited paper, each inhibits [this complex]: AURKA, AURKB [KEGG-MEDICUS]

Intercellular roles and location: intracellular

Target: KIF18B+KIF2C
Identifier: complex of Q86Y91_Q99661